Pathway figure: Autophagy-related miRNAs in HB
Paper: Insights into the mechanisms of microRNAs in hepatoblastoma: from diagnosis to treatment. Meng Kong, et al. Precis Clin Med. 2025 Dec;8(4). PMC12699220, F4

Caption: The role of autophagy-related miRNAs in HB. miRNAs enhance therapeutic effects by regulating autophagy, increasing tumor sensitivity to cisplatin, and reducing resistance, thereby inhibiting tumor growth. The mechanisms may include the following. (i) Inhibition of prosurvival autophagy: tumor cells often use autophagy as a “shield” to evade the cytotoxic effects of chemotherapy drugs. Downregulating certain miRNAs that promote protective autophagy (or upregulating miRNAs that inhibit such autophagy) can weaken this defense mechanism in tumor cells, increasing the effectiveness of drugs in inducing apoptosis. (ii) Impact on drug transport and metabolism: miRNAs may influence the accumulation and efficacy of cisplatin in cells by regulating genes involved in drug uptake, efflux, or metabolism (such as transport proteins). (iii) Regulation of DNA damage repair: cisplatin exerts its cytotoxic effects by causing DNA damage. miRNAs can enhance the cytotoxic effect of cisplatin by affecting DNA damage repair pathways, leading to the accumulation of damage. (iv) Synergistic induction of cell death: by regulating the cross-talk between autophagy and other cell death pathways (such as apoptosis and necroptosis), miRNAs may promote a synergistic effect on cell death. These actions collectively lead to a reduction in tumor cell resistance to cisplatin, significantly improving the efficacy of chemotherapy. Additionally, exosomal miRNAs related to autophagy are expected to become new targets for the diagnosis and treatment of HB
